MNXR198222: N-hydroxythioamide S-beta-glucosyltransferase

Reaction: UDP (MNXM1102128) + desulfoglucotropeolin (MNXM1368754) = UDP-alpha-D-glucose (MNXM1364019) + (Z)-2-phenyl-1-thioacetohydroximate (MNXM2856)
Mass and charge balanced.
Compounds:
- UDP (MNXM1102128; chebi:58223), C9H11N2O12P2, charge -3, SMILES O=C1C=CN([C@@H]2O[C@H](COP(=O)([O-])OP(=O)([O-])[O-])[C@@H](O)[C@H]2O)C(=O)N1
- desulfoglucotropeolin (MNXM1368754; chebi:15911), C14H19NO6S, charge 0, SMILES OC[C@H]1O[C@@H](SC(CC2=CC=CC=C2)=NO)[C@H](O)[C@@H](O)[C@@H]1O
- UDP-alpha-D-glucose (MNXM1364019; chebi:58885), C15H22N2O17P2, charge -2, SMILES O=C1C=CN([C@@H]2O[C@H](COP(=O)([O-])OP(=O)([O-])O[C@H]3O[C@H](CO)[C@@H](O)[C@H](O)[C@H]3O)[C@@H](O)[C@H]2O)C(=O)N1
- (Z)-2-phenyl-1-thioacetohydroximate (MNXM2856; chebi:58176), C8H8NOS, charge -1, SMILES O/N=C(\[S-])CC1=CC=CC=C1
EC numbers: 2.4.1.195 (N-hydroxythioamide S-beta-glucosyltransferase)

The same reaction in each source database:
- SABIO-RK 3040: UDPglucose + Phenylthioacetohydroximate = UDP + Desulfoglucotropeolin
